Benzofurans
Mus musculus, Comparative Toxicogenomics Database, MeSH D001572

Benzofurans results in decreased expression of mRNA:
- Cebpa, Fabp4, Nampt, Pparg, Retn, Scd1 (PMID 20863820)

Benzofurans results in decreased expression of protein:
- Cebpa, Nampt, Pparg, Retn (PMID 20863820)

Benzofurans analog results in increased expression of mRNA:
- Areg (PMID 16929009)
- Cyp1a1 (PMID 15535986)

Interactions in context:
- Benzofurans analog binds to and results in increased activity of AHR protein (PMID 15535986)
- Benzofurans analog promotes the reaction [AHR protein binds to CYP1A1 promoter] (PMID 15535986)
- Benzofurans analog inhibits the reaction [Ovalbumin results in increased secretion of IL13 protein] (PMID 30696844)
- Benzofurans analog inhibits the reaction [Ovalbumin results in increased secretion of IL4 protein] (PMID 30696844)
- Benzofurans analog inhibits the reaction [Ovalbumin results in increased secretion of IL5 protein] (PMID 30696844)
- Benzofurans analog inhibits the reaction [Lipopolysaccharides results in increased expression of and results in increased secretion of IL6 protein] (PMID 30696844)

Effects on cell and tissue processes:
- Benzofurans analog inhibits the reaction [Ovalbumin results in increased immunoglobulin production involved in immunoglobulin-mediated immune response], in Lung (PMID 30696844)
- Benzofurans analog inhibits the reaction [Ovalbumin results in increased positive regulation of eosinophil extravasation], in Lung (PMID 30696844)
- Benzofurans analog inhibits the reaction [Lipopolysaccharides results in increased positive regulation of inflammatory response], in RAW 264.7 Cells (PMID 30696844)
- Benzofurans analog inhibits the reaction [Ovalbumin results in increased positive regulation of inflammatory response to antigenic stimulus], in Lung (PMID 30696844)
- Benzofurans analog inhibits the reaction [Ovalbumin results in increased positive regulation of lymphocyte chemotaxis], in Lung (PMID 30696844)
- Benzofurans analog inhibits the reaction [Ovalbumin results in increased positive regulation of macrophage chemotaxis], in Lung (PMID 30696844)
- Benzofurans analog inhibits the reaction [Ovalbumin results in increased positive regulation of mucus secretion], in Lung (PMID 30696844)
- Benzofurans analog inhibits the reaction [Ovalbumin results in increased positive regulation of neutrophil extravasation], in Lung (PMID 30696844)
- Benzofurans analog inhibits the reaction [Lipopolysaccharides results in increased positive regulation of nitric oxide biosynthetic process], in RAW 264.7 Cells (PMID 30696844)
